Naglu mouse PMID:21408219
Organism: Mus musculus
Type: Gene Ontology causal activity model
Gene products: Naglu

Activities:
1. activity of Naglu [PMID 21408219]
   occurs in: endothelial cell [PMID 21408219]
   is causally upstream of or within vacuole organization [PMID 21408219]

2. activity of Naglu [PMID 21408219]
   occurs in: perivascular macrophage [PMID 21408219]
   is causally upstream of or within vacuole organization [PMID 21408219]

3. activity of Naglu [PMID 21408219]
   occurs in: pericyte [PMID 21408219]
   is causally upstream of or within vacuole organization [PMID 21408219]

4. activity of Naglu [PMID 21408219]
   occurs in: brain [PMID 21408219]
   is causally upstream of or within endothelium development [PMID 21408219]

5. activity of Naglu [PMID 21408219]
   occurs in: brain [PMID 21408219]
   is causally upstream of or within vasculature development [PMID 21408219]

6. activity of Naglu [PMID 21408219]
   is causally upstream of or within maintenance of blood-brain barrier [PMID 21408219]

7. activity of Naglu [PMID 21408219]
   is causally upstream of or within ganglioside metabolic process [PMID 21408219]